Reaction: H+ + NADPH + 7-Ketocholesterol <-> NADP+ + 7-Hydroxycholesterol (SABIO-RK)

Mesocricetus auratus: 11beta-hydroxysteroid dehydrogenase (EC 1.1.1.146).
  NADPH + 7-Ketocholesterol + H+ => 7-Hydroxycholesterol + NADP+; rate law Michaelis-Menten; 37 °C; Vmax/Km(7-Ketocholesterol) 0.0001 s^-1 g^-1, Vmax 5.556e-11 ± 1.389e-11 mol s^-1 g^-1, Km(7-Ketocholesterol) 5.49e-07 ± 7.2e-08 M
  7-Ketocholesterol + NADPH + H+ => NADP+ + 7-Hydroxycholesterol; rate law Michaelis-Menten; pH 7.4, 37 °C; Km(7-Ketocholesterol) 4.6e-07 ± 7e-08 M, Vmax/Km(7-Ketocholesterol) 0.001944 s^-1 g^-1, concentration(7-Ketocholesterol) 5e-08 to 2.5e-06 M, Vmax 8.889e-10 ± 2.222e-10 mol s^-1 g^-1, concentration(NADPH) 0.0004 M
Mesocricetus auratus: 11beta-hydroxysteroid dehydrogenase (EC 1.1.1.146), HSD11B1 (Q6R0J2). Source: Rapid hepatic metabolism of 7-ketocholesterol by 11beta-hydroxysteroid dehydrogenase type 1: species-specific differences between the rat, human, and hamster enzyme (PMID 14973125).
  NADPH + H+ + 7-Ketocholesterol => NADP+ + 7-Hydroxycholesterol; tissue liver; rate law Michaelis-Menten; pH 7.4, 37 °C; Vmax 1.75e-10 ± 4.167e-11 mol s^-1 g^-1, Km(7-Ketocholesterol) 3.84e-07 ± 4.4e-08 M, concentration(7-Ketocholesterol) 5e-10 to 2.5e-06 M, Vmax/Km(7-Ketocholesterol) 0.0004444 s^-1 g^-1, concentration(NADP+) 0.0005 M